SNR85 (SGD:S000081376)
GO-CAM causal activity model. Organism: Saccharomyces cerevisiae S288C.

Annotated activities:
- SNR85 acts in rRNA pseudouridine synthesis [PMID 15306656]
- SNR85 has rRNA pseudouridylation guide activity [PMID 15923376]
Other statements:
- SNR85 (located in nucleolus) [PMID 15923376]
- SNR85 (part of box H/ACA snoRNP complex) [PMID 15923376]